Reactions with no subsystem in Escherichia coli (part 2 of 6)
Subsystem of Escherichia coli str. B substr. BL21(DE3) (BioModels MODEL2408040002), a genome-scale metabolic model of Escherichia coli. It holds 865 reactions and 504 genes.

166. 3-oxoacyl-[acyl-carrier-protein] reductase (n-C18:1), EC 1.1.1.100
   3-oxo-cis-vacc-11-enoyl-[acyl-carrier protein] + H+ + NADPH -> (R)-3-hydroxy-cis-vacc-11-enoyl-[acyl-carrier protein] + NADP+  (cytosol)
   Genes: fabG

167. 3-hydroxyacyl-[acyl-carrier-protein] dehydratase (n-C18:1), EC 4.2.1.61
   (R)-3-hydroxy-cis-vacc-11-enoyl-[acyl-carrier protein] -> H2O + Trans-3-cis-11-vacceoyl-[acyl-carrier protein]  (cytosol)
   Genes: fabA or fabZ

168. Enoyl-[acyl-carrier-protein] reductase (NADH) (n-C18:1), EC 1.3.1.9
   H+ + NADH + Trans-3-cis-11-vacceoyl-[acyl-carrier protein] -> NAD+ + Cis-octadec-11-enoyl-[acyl-carrier protein] (n-C18:1)  (cytosol)
   Genes: fabI

169. Glycerol-3-phosphate acyltransferase (C18:1), EC 2.3.1.15
   Glycerol 3-phosphate + Cis-octadec-11-enoyl-[acyl-carrier protein] (n-C18:1) -> 1-octadec-11-enoyl-sn-glycerol 3-phosphate + Acyl carrier protein  (cytosol)
   Genes: acpP and plsB

170. 1-octadec-7-enoyl-sn-glycerol 3-phosphate O-acyltransferase (n-C18:1), EC 2.3.1.51
   1-octadec-11-enoyl-sn-glycerol 3-phosphate + Cis-octadec-11-enoyl-[acyl-carrier protein] (n-C18:1) -> Acyl carrier protein + 1,2-dioctadec-11-enoyl-sn-glycerol 3-phosphate  (cytosol)
   Genes: plsC

171. Acyl-[acyl-carrier-protein] synthetase  (n-C18:1)
   Acyl carrier protein + ATP + Octadecenoate (n-C18:1) -> AMP + Cis-octadec-11-enoyl-[acyl-carrier protein] (n-C18:1) + Diphosphate  (cytosol)
   Genes: acpP and aas

172. Acyl-(acyl carrier protein):phosphate acyltransferase (C18:1)
   H+ + Cis-octadec-11-enoyl-[acyl-carrier protein] (n-C18:1) + Phosphate -> Acyl carrier protein + Octadecanoyl-phosphate (n-C18:1)  (cytosol)
   Genes: acpP and plsX

173. Acyl-[acyl-carrier-protein] synthetase  (n-C18:0), EC 6.2.1.20
   Acyl carrier protein + ATP + Octadecanoate (n-C18:0) -> AMP + Octadecanoyl-ACP (n-C18:0ACP) + Diphosphate  (cytosol)
   Genes: acpP and aas

174. Glycerol-3-phosphate acyltransferase (C18:0), EC 2.3.1.15
   Glycerol 3-phosphate + Octadecanoyl-ACP (n-C18:0ACP) -> 1-octadecanoyl-sn-glycerol 3-phosphate + Acyl carrier protein  (cytosol)
   Genes: acpP and plsB

175. 1-octadecanoyl-sn-glycerol 3-phosphate O-acyltransferase (n-C18:0), EC 2.3.1.51
   1-octadecanoyl-sn-glycerol 3-phosphate + Octadecanoyl-ACP (n-C18:0ACP) -> Acyl carrier protein + 1,2-dioctadecanoyl-sn-glycerol 3-phosphate  (cytosol)
   Genes: plsC

176. Acyl-[acyl-carrier-protein] synthetase  (n-C12:0), EC 6.2.1.
   Acyl carrier protein + ATP + Dodecanoate (n-C12:0) -> AMP + Dodecanoyl-ACP (n-C12:0ACP) + Diphosphate  (cytosol)
   Genes: acpP and aas

177. Endotoxin Synthesis (lauroyl transferase), EC 2.3.1.241
   Dodecanoyl-ACP (n-C12:0ACP) + KDO(2)-lipid IV(A) -> Acyl carrier protein + KDO(2)-lipid IV(A) with laurate  (cytosol)
   Genes: lpxL

178. Acyl-[acyl-carrier-protein] synthetase  (n-C10:0), EC 6.2.1.20
   Acyl carrier protein + ATP + Decanoate (n-C10:0) -> AMP + Decanoyl-ACP (n-C10:0ACP) + Diphosphate  (cytosol)
   Genes: acpP and aas

179. 3-oxoacyl-[acyl-carrier-protein] synthase (n-C12:0), EC 2.3.1.86
   Decanoyl-ACP (n-C10:0ACP) + H+ + Malonyl-[acyl-carrier protein] -> 3-Oxododecanoyl-[acyl-carrier protein] + Acyl carrier protein + CO2  (cytosol)
   Genes: fabF or fabB

180. Acyl-[acyl-carrier-protein] synthetase  (n-C8:0), EC 6.2.1.
   Acyl carrier protein + ATP + Octanoate (n-C8:0) -> AMP + Octanoyl-ACP (n-C8:0ACP) + Diphosphate  (cytosol)
   Genes: acpP and aas

181. 3-oxoacyl-[acyl-carrier-protein] synthase (n-C10:0), EC 2.3.1.86
   H+ + Malonyl-[acyl-carrier protein] + Octanoyl-ACP (n-C8:0ACP) -> 3-Oxodecanoyl-[acyl-carrier protein] + Acyl carrier protein + CO2  (cytosol)
   Genes: fabB or fabF

182. Fatty-acyl-ACP hydrolase, EC 3.1.2.21
   H2O + Octanoyl-ACP (n-C8:0ACP) -> Acyl carrier protein + H+ + Octanoate (n-C8:0)  (cytosol)
   Genes: acpH

183. Octanoate non-lipoylated apo domain ligase
   ATP + H+ + Octanoate (n-C8:0) -> AMP + Octanoate (protein bound) + Diphosphate  (cytosol)
   Genes: lplA

184. Lipoate synthase
   [4Fe-4S] iron-sulfur cluster + 2 S-Adenosyl-L-methionine + H+ + NAD+ + Octanoate (protein bound) -> [2Fe-2S] iron-sulfur cluster + 2 5'-Deoxyadenosine + 2 Fe2+ + Lipoate (protein bound) + 2 L-Methionine + NADH  (cytosol)
   Genes: lipA

185. Biotin synthase
   [2Fe-2S] iron-sulfur cluster + S-Adenosyl-L-methionine + Dethiobiotin -> [2Fe-1S] desulfurated iron-sulfur cluster + Biotin + 5'-Deoxyadenosine + H+ + L-Methionine  (cytosol)
   Genes: bioB

186. ISC [2Fe-2S] regeneration
   [2Fe-1S] desulfurated iron-sulfur cluster + IscS with bound sulfur + IscU scaffold protein -> 4 H+ + IscS sulfur acceptor protein + IscU with bound [2Fe-2S] cluster  (cytosol)
   Genes: iscU and iscS

187. ISC Cysteine desulfuration
   L-Cysteine + IscS sulfur acceptor protein -> L-Alanine + IscS with bound sulfur  (cytosol)
   Genes: iscS

188. Alanine transaminase
   L-Alanine + Pyridoxal 5'-phosphate -> Pyridoxamine 5'-phosphate + Pyruvate  (cytosol)
   Genes: ltaE or glyA

189. MoaD sulfuration (nadh, assumed)
   IscS with bound sulfur + MoaD Protein with bound AMP + NADH -> AMP + IscS sulfur acceptor protein + MoaD Protein with thiocarboxylate + NAD+  (cytosol)
   Genes: moaD and iscS

190. Molybdopterin synthase
   Cyclic pyranopterin monophosphate + Copper + 2 MoaD Protein with thiocarboxylate -> 5 H+ + 2 MoaD Protein with carboxylate + Molybdopterin  (cytosol)
   Genes: moaE and moaD

191. Molybdopterin synthase sulfurylase
   ATP + H+ + MoaD Protein with carboxylate -> MoaD Protein with bound AMP + Diphosphate  (cytosol)
   Genes: moeB

192. Molybdopterin adenylyltransferase, EC 2.7.7.75
   ATP + H+ + Molybdopterin -> Adenylated molybdopterin + Diphosphate  (cytosol)
   Genes: mog

193. Bis-molybdenum cofactor synthase
   Molybdenum cofactor + Adenylated molybdopterin -> AMP + Bis-molybdenum cofactor + Copper  (cytosol)
   Genes: moeA

194. Bis-molybdopterin guanine dinucleotide synthase (single GDP)
   Bis-molybdenum cofactor + GTP + H+ -> Bis-molybdopterin mono-guanine dinucleotide + Diphosphate  (cytosol)
   Genes: mobA or (mobA and mobB)

195. Bis-molybdopterin guanine dinucleotide synthase
   Bis-molybdopterin mono-guanine dinucleotide + GTP + H+ -> Bis-molybdopterin guanine dinucleotide + Diphosphate  (cytosol)
   Genes: (mobA and mobB) or mobA

196. Tungsten bispterin cofactor synthase
   Adenylated molybdopterin + Tungsten binding cofactor -> AMP + Tungsten bispterin cofactor + Copper  (cytosol)
   Genes: moeA

197. Tungsten bispterin guanine dinucleotide synthase (single GDP)
   Tungsten bispterin cofactor + GTP + H+ -> Tungsten bispterin cofactor mono-guanine dinucleotide + Diphosphate  (cytosol)
   Genes: (mobA and mobB) or mobA

198. Tungsten bispterin guanine dinucleotide synthase
   Tungsten bispterin cofactor mono-guanine dinucleotide + GTP + H+ -> Tungsten bispterin cofactor guanine dinucleotide + Diphosphate  (cytosol)
   Genes: (mobA and mobB) or mobA

199. Molybdenum cofactor synthase
   2 H+ + Molybdate + Adenylated molybdopterin -> AMP + Copper + H2O + Molybdenum cofactor  (cytosol)
   Genes: moeA

200. Molybdopterin cytidine dinucleotide synthase
   CTP + H+ + Molybdenum cofactor -> Molybdopterin cytosine dinucleotide + Diphosphate  (cytosol)
   Genes: mocA

201. Molybdopterin guanine dinucleotide synthase
   GTP + H+ + Molybdenum cofactor -> Molybdopterin guanine dinucleotide + Diphosphate  (cytosol)
   Genes: (mobA and mobB) or mobA

202. Tungsten pterin cofactor synthase
   2 H+ + Adenylated molybdopterin + Tungstate -> AMP + Copper + H2O + Tungsten binding cofactor  (cytosol)
   Genes: moeA

203. ISC [2Fe-2S] Synthesis
   FADH2 + 2 Fe2+ + 2 IscS with bound sulfur + IscU scaffold protein -> FAD + 6 H+ + 2 IscS sulfur acceptor protein + IscU with bound [2Fe-2S] cluster  (cytosol)
   Genes: iscS and iscU

204. ISC [2Fe-2S] Transfer
   4 H+ + IscU with bound [2Fe-2S] cluster -> [2Fe-2S] iron-sulfur cluster + IscU scaffold protein  (cytosol)
   Genes: iscU and iscA

205. ISC [2Fe-2S] Synthesis II
   FADH2 + 2 Fe2+ + 2 IscS with bound sulfur + IscU with bound [2Fe-2S] cluster -> FAD + 6 H+ + 2 IscS sulfur acceptor protein + IscU with two bound [2Fe-2S] clusters  (cytosol)
   Genes: iscS and iscU

206. ISC [4Fe-4S] Reduction
   FADH2 + 2 H+ + IscU with two bound [2Fe-2S] clusters -> FAD + IscU with bound [4Fe-4S] cluster  (cytosol)
   Genes: iscU

207. ISC [4Fe-4S] Transfer
   4 H+ + IscU with bound [4Fe-4S] cluster -> [4Fe-4S] iron-sulfur cluster + IscU scaffold protein  (cytosol)
   Genes: iscU and iscA

208. Iron-sulfur cluster damage (peroxide, spontaneous)
   2 [4Fe-4S] iron-sulfur cluster + Hydrogen peroxide + 2 H+ -> 2 [3Fe-4S] damaged iron-sulfur cluster + 2 Fe3+ + 2 H2O  (cytosol)
   Genes: none (spontaneous)

209. Iron-sulfur cluster repair
   [3Fe-4S] damaged iron-sulfur cluster + Fe2+ -> [4Fe-4S] iron-sulfur cluster  (cytosol)
   Genes: ytfE

210. Iron-sulfur cluster damage (nitrous oxide, spontaneous)
   2 [4Fe-4S] iron-sulfur cluster + 2 H+ + 2 Nitric oxide -> 2 [3Fe-4S] damaged iron-sulfur cluster + 2 Fe3+ + H2O + Nitrous oxide  (cytosol)
   Genes: none (spontaneous)

211. Fe(III) reduction
   FADH2 + 2 Fe3+ -> FAD + 2 Fe2+ + 2 H+  (cytosol)
   Genes: fre

212. SUF [2Fe-2S] Synthesis II
   ATP + FADH2 + 2 Fe2+ + H2O + SufBCD with bound [2Fe-2S] cluster + 2 SufSE with bound sulfur -> ADP + FAD + 7 H+ + Phosphate + SufBCD with two bound [2Fe-2S] clusters + 2 SufSE sulfur acceptor complex  (cytosol)
   Genes: sufC and sufB and sufS and sufD and sufE

213. SUF [4Fe-4S] Reduction
   FADH2 + 2 H+ + SufBCD with two bound [2Fe-2S] clusters -> FAD + SufBCD with bound [4Fe-4S] cluster  (cytosol)
   Genes: sufD and sufC and sufB

214. SUF [4Fe-4S] Transfer
   4 H+ + SufBCD with bound [4Fe-4S] cluster -> [4Fe-4S] iron-sulfur cluster + SufBCD scaffold complex  (cytosol)
   Genes: sufB and sufC and sufD and sufB

215. SUF [2Fe-2S] regeneration
   [2Fe-1S] desulfurated iron-sulfur cluster + ATP + H2O + SufBCD scaffold complex + SufSE with bound sulfur -> ADP + 5 H+ + Phosphate + SufBCD with bound [2Fe-2S] cluster + SufSE sulfur acceptor complex  (cytosol)
   Genes: sufD and sufE and sufS and sufC and sufB

216. SUF [2Fe-2S] Transfer
   4 H+ + SufBCD with bound [2Fe-2S] cluster -> [2Fe-2S] iron-sulfur cluster + SufBCD scaffold complex  (cytosol)
   Genes: sufB and sufC and sufD and sufB

217. SUF [2Fe-2S] Synthesis
   ATP + FADH2 + 2 Fe2+ + H2O + SufBCD scaffold complex + 2 SufSE with bound sulfur -> ADP + FAD + 7 H+ + Phosphate + SufBCD with bound [2Fe-2S] cluster + 2 SufSE sulfur acceptor complex  (cytosol)
   Genes: sufC and sufB and sufS and sufD and sufE

218. SUF Cysteine desulfuration
   L-Cysteine + SufSE sulfur acceptor complex -> L-Alanine + SufSE with bound sulfur  (cytosol)
   Genes: sufS and sufE

219. Thiazole phosphate synthesis
   ATP + Dehydroglycine + 1-deoxy-D-xylulose 5-phosphate + H+ + IscS with bound sulfur + NADPH -> 4-Methyl-5-(2-phosphoethyl)-thiazole + AMP + CO2 + 2 H2O + IscS sulfur acceptor protein + NADP+ + Diphosphate  (cytosol)
   Genes: thiF and thiH and thiI and iscS and thiS

220. 5'-deoxyadenosine nuclosidase
   5'-Deoxyadenosine + H2O -> 5'-deoxyribose + Adenine  (cytosol)
   Genes: mtn

221. Methionine oxidation (spontaneous)
   Hydrogen peroxide + L-Methionine -> H2O + L-Methionine Sulfoxide  (cytosol)
   Genes: none (spontaneous)

222. Methionine oxidation 2 (spontaneous)
   Hydrogen peroxide + L-Methionine -> H2O + L-methionine-R-sulfoxide  (cytosol)
   Genes: none (spontaneous)

223. Lipoyl(octanoyl) transferase
   H+ + Octanoyl-ACP (n-C8:0ACP) -> Acyl carrier protein + Octanoate (protein bound)  (cytosol)
   Genes: lipB

224. Fatty-acyl-ACP hydrolase, EC 3.1.2.21
   Decanoyl-ACP (n-C10:0ACP) + H2O -> Acyl carrier protein + Decanoate (n-C10:0) + H+  (cytosol)
   Genes: acpH

225. 1-tetradecanoyl-sn-glycerol 3-phosphate O-acyltransferase (n-C12:0), EC 2.3.1.51
   1-dodecanoyl-sn-glycerol 3-phosphate + Dodecanoyl-ACP (n-C12:0ACP) -> Acyl carrier protein + 1,2-didodecanoyl-sn-glycerol 3-phosphate  (cytosol)
   Genes: plsC

226. CDP-diacylglycerol synthetase (n-C12:0), EC 2.7.7.41
   CTP + H+ + 1,2-didodecanoyl-sn-glycerol 3-phosphate -> CDP-1,2-didodecanoylglycerol + Diphosphate  (cytosol)
   Genes: cdsA

227. CDP-Diacylglycerol pyrophostatase (n-C12:0), EC 3.6.1.26
   CDP-1,2-didodecanoylglycerol + H2O -> CMP + 2 H+ + 1,2-didodecanoyl-sn-glycerol 3-phosphate  (cytosol)
   Genes: cdh

228. Phosphatidate phosphatase (n-C12:0)
   H2O + 1,2-didodecanoyl-sn-glycerol 3-phosphate -> 1,2-Diacyl-sn-glycerol (didodecanoyl, n-C12:0) + Phosphate  (cytosol)
   Genes: pgpB

229. Diacylglycerol kinase (n-C12:0)
   1,2-Diacyl-sn-glycerol (didodecanoyl, n-C12:0) + ATP -> ADP + H+ + 1,2-didodecanoyl-sn-glycerol 3-phosphate  (cytosol)
   Genes: dgkA

230. Phosphatidylserine syntase (n-C12:0), EC 2.7.8.8
   CDP-1,2-didodecanoylglycerol + L-Serine -> CMP + H+ + Phosphatidylserine (didodecanoyl, n-C12:0)  (cytosol)
   Genes: pssA

231. Phosphatidylserine decarboxylase (n-C12:0), EC 4.1.1.65
   H+ + Phosphatidylserine (didodecanoyl, n-C12:0) -> CO2 + Phosphatidylethanolamine (didodecanoyl, n-C12:0)  (cytosol)
   Genes: psd

232. Phosphatidylglycerol synthase (n-C12:0), EC 2.7.8.5
   CDP-1,2-didodecanoylglycerol + Glycerol 3-phosphate -> CMP + H+ + Phosphatidylglycerophosphate (didodecanoyl, n-C12:0)  (cytosol)
   Genes: pgsA

233. Phosphatidylglycerol phosphate phosphatase (n-C14:0), EC 3.1.3.27
   H2O + Phosphatidylglycerophosphate (didodecanoyl, n-C12:0) -> Phosphatidylglycerol (didodecanoyl, n-C12:0) + Phosphate  (cytosol)
   Genes: pgpA or pgpB

234. Lysophospholipase L2 (acyltransferase, 2-acyl-glycerophosphoglycerol, n-C12:0)
   2-Acyl-sn-glycero-3-phosphoglycerol (n-C12:0) + Phosphatidylglycerol (didodecanoyl, n-C12:0) -> Acyl phosphatidylglycerol (n-C12:0) + Glycerophosphoglycerol  (cytosol)
   Genes: pldB

235. Glycerophosphodiester phosphodiesterase (Glycerophosphoglycerol), EC 3.1.4.46
   Glycerophosphoglycerol + H2O -> Glycerol 3-phosphate + Glycerol + H+  (cytosol)
   Genes: ugpQ

236. Glycerol-3-phosphate dehydrogenase (ubiquinone-8)
   Glycerol 3-phosphate + Ubiquinone-8 -> Dihydroxyacetone phosphate + Ubiquinol-8  (cytosol)
   Genes: (glpB and glpC and glpA) or glpD

237. Glycerol-3-phosphate dehydrogenase (demethylmenaquinone-8), EC 1.1.99.5
   2-Demethylmenaquinone 8 + Glycerol 3-phosphate -> 2-Demethylmenaquinol 8 + Dihydroxyacetone phosphate  (cytosol)
   Genes: glpB and glpC and glpA

238. Fumarate reductase, EC 1.3.99.1
   2-Demethylmenaquinol 8 + Fumarate -> 2-Demethylmenaquinone 8 + Succinate  (cytosol)
   Genes: frdB and frdC and frdD and frdA

239. Glycolate oxidase
   2-Demethylmenaquinone 8 + Glycolate -> 2-Demethylmenaquinol 8 + Glyoxylate  (cytosol)
   Genes: glcE and glcD and glcF

240. Dimethyl sulfoxide reductase (Demethylmenaquinol 8)
   2-Demethylmenaquinol 8 + Dimethyl sulfoxide -> 2-Demethylmenaquinone 8 + Dimethyl sulfide + H2O  (cytosol)
   Genes: dmsC and dmsB and dmsA

241. NADH dehydrogenase (demethylmenaquinone-8 & 0 protons)
   2-Demethylmenaquinone 8 + H+ + NADH -> 2-Demethylmenaquinol 8 + NAD+  (cytosol)
   Genes: kefF or ndh or wrbA or yieF

242. Trimethylamine N-oxide reductase (demethylmenaquinol 8)
   2-Demethylmenaquinol 8 + H+ + Trimethylamine N-oxide -> 2-Demethylmenaquinone 8 + H2O + Trimethylamine  (cytosol)
   Genes: dmsC and dmsB and dmsA

243. NADPH Quinone Reductase (2-Demethylmenaquinone-8)
   2-Demethylmenaquinone 8 + H+ + NADPH -> 2-Demethylmenaquinol 8 + NADP+  (cytosol)
   Genes: mdaB

244. S-adenosylmethione:2-demthylmenaquinole methyltransferase (menaquinone 8), EC 2.1.1.163
   2-Demethylmenaquinol 8 + S-Adenosyl-L-methionine -> S-Adenosyl-L-homocysteine + H+ + Menaquinol 8  (cytosol)
   Genes: ubiE

245. Fumarate reductase
   Fumarate + Menaquinol 8 -> Menaquinone 8 + Succinate  (cytosol)
   Genes: frdB and frdC and frdD and frdA

246. Dihydroorotic acid (menaquinone-8)
   (S)-Dihydroorotate + Menaquinone 8 -> Menaquinol 8 + Orotate  (cytosol)
   Genes: pyrD

247. Dimethyl sulfoxide reductase (Menaquinol 8)
   Dimethyl sulfoxide + Menaquinol 8 -> Dimethyl sulfide + H2O + Menaquinone 8  (cytosol)
   Genes: (ynfF and ynfG and ynfH and ynfE) or (dmsC and dmsB and dmsA)

248. Glycolate oxidase
   Glycolate + Menaquinone 8 -> Glyoxylate + Menaquinol 8  (cytosol)
   Genes: glcE and glcD and glcF

249. Trimethylamine N-oxide reductase (menaquinol 8)
   H+ + Menaquinol 8 + Trimethylamine N-oxide -> H2O + Menaquinone 8 + Trimethylamine  (cytosol)
   Genes: (dmsC and dmsB and dmsA) or (ynfF and ynfG and ynfH and ynfE)

250. NADH dehydrogenase (menaquinone-8 & 0 protons)
   H+ + Menaquinone 8 + NADH -> Menaquinol 8 + NAD+  (cytosol)
   Genes: kefF or ndh or yieF or wrbA

251. Quinol monooxygenase (menaquinol 8)
   Menaquinol 8 + 2 O2 -> 2 H+ + Menaquinone 8 + 2 Superoxide anion  (cytosol)
   Genes: ygiN

252. Glycerol-3-phosphate dehydrogenase (menaquinone-8)
   Glycerol 3-phosphate + Menaquinone 8 -> Dihydroxyacetone phosphate + Menaquinol 8  (cytosol)
   Genes: glpB and glpC and glpA

253. Selenate reductase
   Menaquinol 8 + Selenate -> H2O + Menaquinone 8 + Selenite  (cytosol)
   Genes: ynfF and ynfG and ynfH and ynfE

254. Malate dehydrogenase (menaquinone 8 as acceptor)
   L-Malate + Menaquinone 8 -> Menaquinol 8 + Oxaloacetate  (cytosol)
   Genes: mqo

255. L-aspartate oxidase
   L-Aspartate + Menaquinone 8 -> H+ + Iminoaspartate + Menaquinol 8  (cytosol)
   Genes: nadB

256. L-Lactate dehydrogenase (menaquinone), EC 1.1.2.3
   L-Lactate + Menaquinone 8 -> Menaquinol 8 + Pyruvate  (cytosol)
   Genes: (ykgG and ykgE and ykgF) or lldD

257. NADPH Quinone Reductase (Menaquinone-8)
   H+ + Menaquinone 8 + NADPH -> Menaquinol 8 + NADP+  (cytosol)
   Genes: mdaB

258. Superoxide dismutase, EC 1.15.1.1
   2 H+ + 2 Superoxide anion -> Hydrogen peroxide + O2  (cytosol)
   Genes: sodA or sodB

259. Propanoyl-CoA: succinate CoA-transferase, EC 2.8.3.1
   Propanoyl-CoA + Succinate -> Propionate (n-C3:0) + Succinyl-CoA  (cytosol)
   Genes: scpC

260. Acetate-CoA ligase (ADP-forming), EC 6.2.1.13
   ATP + CoA + Propionate (n-C3:0) -> ADP + Phosphate + Propanoyl-CoA  (cytosol)
   Genes: acs or prpE

261. Propionate kinase, EC 2.7.2.15
   ADP + Propanoyl phosphate <-> ATP + Propionate (n-C3:0)  (cytosol)
   Genes: tdcD

262. Succinate dehydrogenase (irreversible)
   Ubiquinone-8 + Succinate -> Fumarate + Ubiquinol-8  (cytosol)
   Genes: sdhA and sdhC and sdhD and sdhB

263. Adenylosuccinate lyase, EC 4.3.2.2
   (S)-2-[5-Amino-1-(5-phospho-D-ribosyl)imidazole-4-carboxamido]succinate <-> 5-Amino-1-(5-Phospho-D-ribosyl)imidazole-4-carboxamide + Fumarate  (cytosol)
   Genes: purB

264. L-aspartate oxidase, EC 1.5.99.-
   L-Aspartate + Fumarate -> H+ + Iminoaspartate + Succinate  (cytosol)
   Genes: nadB

265. Protoporphyrinogen oxidase (anaerobic), EC 1.3.3.4
   3 Fumarate + Protoporphyrinogen IX -> Protoporphyrin + 3 Succinate  (cytosol)
   Genes: hemG

266. Phosphatidylglycerol synthase (n-C18:0), EC 2.7.8.5
   CDP-1,2-dioctadecanoylglycerol + Glycerol 3-phosphate -> CMP + H+ + Phosphatidylglycerophosphate (dioctadecanoyl, n-C18:0)  (cytosol)
   Genes: pgsA

267. Phosphatidylglycerol phosphate phosphatase (n-C18:0), EC 3.1.3.27
   H2O + Phosphatidylglycerophosphate (dioctadecanoyl, n-C18:0) -> Phosphatidylglycerol (dioctadecanoyl, n-C18:0) + Phosphate  (cytosol)
   Genes: pgpA or pgpB

268. Lysophospholipase L2 (acyltransferase, 2-acyl-glycerophosphoglycerol, n-C18:0)
   2-Acyl-sn-glycero-3-phosphoglycerol (n-C18:0) + Phosphatidylglycerol (dioctadecanoyl, n-C18:0) -> Acyl phosphatidylglycerol (n-C18:0) + Glycerophosphoglycerol  (cytosol)
   Genes: pldB

269. Lysophospholipase L2 (acyltransferase, 2-acyl-glycerophosphoethanolamine, n-C18:0)
   2-Acyl-sn-glycero-3-phosphoethanolamine (n-C18:0) + Phosphatidylglycerol (dioctadecanoyl, n-C18:0) -> Acyl phosphatidylglycerol (n-C18:0) + Sn-Glycero-3-phosphoethanolamine  (cytosol)
   Genes: pldB

270. Glycerol-3-phosphate acyltransferase (C14:1), EC 2.3.1.15
   Glycerol 3-phosphate + Cis-tetradec-7-enoyl-[acyl-carrier protein] (n-C14:1) -> 1-tetradec-7-enoyl-sn-glycerol 3-phosphate + Acyl carrier protein  (cytosol)
   Genes: acpP and plsB

271. 1-tetradec-7-enoyl-sn-glycerol 3-phosphate O-acyltransferase (n-C14:1), EC 2.3.1.51
   1-tetradec-7-enoyl-sn-glycerol 3-phosphate + Cis-tetradec-7-enoyl-[acyl-carrier protein] (n-C14:1) -> Acyl carrier protein + 1,2-ditetradec-7-enoyl-sn-glycerol 3-phosphate  (cytosol)
   Genes: plsC

272. CDP-diacylglycerol synthetase (n-C14:1), EC 2.7.7.41
   CTP + H+ + 1,2-ditetradec-7-enoyl-sn-glycerol 3-phosphate -> CDP-1,2-ditetradec-7-enoylglycerol + Diphosphate  (cytosol)
   Genes: cdsA

273. CDP-Diacylglycerol pyrophostatase (n-C14:1), EC 3.6.1.26
   CDP-1,2-ditetradec-7-enoylglycerol + H2O -> CMP + 2 H+ + 1,2-ditetradec-7-enoyl-sn-glycerol 3-phosphate  (cytosol)
   Genes: cdh

274. Phosphatidate phosphatase (n-C14:1)
   H2O + 1,2-ditetradec-7-enoyl-sn-glycerol 3-phosphate -> 1,2-Diacyl-sn-glycerol (ditetradec-7-enoyl, n-C14:1) + Phosphate  (cytosol)
   Genes: pgpB

275. Diacylglycerol kinase (n-C14:1)
   1,2-Diacyl-sn-glycerol (ditetradec-7-enoyl, n-C14:1) + ATP -> ADP + H+ + 1,2-ditetradec-7-enoyl-sn-glycerol 3-phosphate  (cytosol)
   Genes: dgkA

276. Phosphatidylglycerol synthase (n-C14:1)
   CDP-1,2-ditetradec-7-enoylglycerol + Glycerol 3-phosphate -> CMP + H+ + Phosphatidylglycerophosphate (ditetradec-7-enoyl, n-C14:1)  (cytosol)
   Genes: pgsA

277. Phosphatidylglycerol phosphate phosphatase (n-C14:1)
   H2O + Phosphatidylglycerophosphate (ditetradec-7-enoyl, n-C14:1) -> Phosphatidylglycerol (ditetradec-7-enoyl, n-C14:1) + Phosphate  (cytosol)
   Genes: pgpA or pgpB

278. Lysophospholipase L2 (acyltransferase, 2-acyl-glycerophosphoglycerol, n-C14:1)
   2-Acyl-sn-glycero-3-phosphoglycerol (n-C14:1) + Phosphatidylglycerol (ditetradec-7-enoyl, n-C14:1) -> Acyl phosphatidylglycerol (n-C14:1) + Glycerophosphoglycerol  (cytosol)
   Genes: pldB

279. Lysophospholipase L2 (acyltransferase, 2-acyl-glycerophosphoethanolamine, n-C14:1)
   2-Acyl-sn-glycero-3-phosphoethanolamine (n-C14:1) + Phosphatidylglycerol (ditetradec-7-enoyl, n-C14:1) -> Acyl phosphatidylglycerol (n-C14:1) + Sn-Glycero-3-phosphoethanolamine  (cytosol)
   Genes: pldB

280. Phosphatidylserine syntase (n-C14:1)
   CDP-1,2-ditetradec-7-enoylglycerol + L-Serine -> CMP + H+ + Phosphatidylserine (ditetradec-7-enoyl, n-C14:1)  (cytosol)
   Genes: pssA

281. Phosphatidylserine decarboxylase (n-C14:1)
   H+ + Phosphatidylserine (ditetradec-7-enoyl, n-C14:1) -> CO2 + Phosphatidylethanolamine (ditetradec-7-enoyl, n-C14:1)  (cytosol)
   Genes: psd

282. Glycerol-3-phosphate acyltransferase (C14:0), EC 2.3.1.15
   Glycerol 3-phosphate + Myristoyl-ACP (n-C14:0ACP) -> 1-tetradecanoyl-sn-glycerol 3-phosphate + Acyl carrier protein  (cytosol)
   Genes: acpP and plsB

283. 1-tetradecanoyl-sn-glycerol 3-phosphate O-acyltransferase (n-C14:0), EC 2.3.1.51
   1-tetradecanoyl-sn-glycerol 3-phosphate + Myristoyl-ACP (n-C14:0ACP) -> Acyl carrier protein + 1,2-ditetradecanoyl-sn-glycerol 3-phosphate  (cytosol)
   Genes: plsC

284. CDP-diacylglycerol synthetase (n-C14:0), EC 2.7.7.41
   CTP + H+ + 1,2-ditetradecanoyl-sn-glycerol 3-phosphate -> CDP-1,2-ditetradecanoylglycerol + Diphosphate  (cytosol)
   Genes: cdsA

285. Phosphatidylserine syntase (n-C14:0)
   CDP-1,2-ditetradecanoylglycerol + L-Serine -> CMP + H+ + Phosphatidylserine (ditetradecanoyl, n-C14:0)  (cytosol)
   Genes: pssA

286. Phosphatidylserine decarboxylase (n-C14:0)
   H+ + Phosphatidylserine (ditetradecanoyl, n-C14:0) -> CO2 + Phosphatidylethanolamine (ditetradecanoyl, n-C14:0)  (cytosol)
   Genes: psd

287. CDP-Diacylglycerol pyrophostatase (n-C14:0), EC 3.6.1.26
   CDP-1,2-ditetradecanoylglycerol + H2O -> CMP + 2 H+ + 1,2-ditetradecanoyl-sn-glycerol 3-phosphate  (cytosol)
   Genes: cdh

288. Phosphatidate phosphatase (n-C14:0)
   H2O + 1,2-ditetradecanoyl-sn-glycerol 3-phosphate -> 1,2-Diacyl-sn-glycerol (ditetradecanoyl, n-C14:0) + Phosphate  (cytosol)
   Genes: pgpB

289. Diacylglycerol kinase (n-C14:0)
   1,2-Diacyl-sn-glycerol (ditetradecanoyl, n-C14:0) + ATP -> ADP + H+ + 1,2-ditetradecanoyl-sn-glycerol 3-phosphate  (cytosol)
   Genes: dgkA

290. Phosphatidylglycerol synthase (n-C14:0)
   CDP-1,2-ditetradecanoylglycerol + Glycerol 3-phosphate -> CMP + H+ + Phosphatidylglycerophosphate (ditetradecanoyl, n-C14:0)  (cytosol)
   Genes: pgsA

291. Phosphatidylglycerol phosphate phosphatase (n-C14:0)
   H2O + Phosphatidylglycerophosphate (ditetradecanoyl, n-C14:0) -> Phosphatidylglycerol (ditetradecanoyl, n-C14:0) + Phosphate  (cytosol)
   Genes: pgpA or pgpB

292. Lysophospholipase L2 (acyltransferase, 2-acyl-glycerophosphoglycerol, n-C14:0)
   2-Acyl-sn-glycero-3-phosphoglycerol (n-C14:0) + Phosphatidylglycerol (ditetradecanoyl, n-C14:0) -> Acyl phosphatidylglycerol (n-C14:0) + Glycerophosphoglycerol  (cytosol)
   Genes: pldB

293. Lysophospholipase L2 (acyltransferase, 2-acyl-glycerophosphoethanolamine, n-C14:0)
   2-Acyl-sn-glycero-3-phosphoethanolamine (n-C14:0) + Phosphatidylglycerol (ditetradecanoyl, n-C14:0) -> Acyl phosphatidylglycerol (n-C14:0) + Sn-Glycero-3-phosphoethanolamine  (cytosol)
   Genes: pldB

294. Glycerol-3-phosphate acyltransferase (C16:1), EC 2.3.1.15
   Glycerol 3-phosphate + Cis-hexadec-9-enoyl-[acyl-carrier protein] (n-C16:1) -> 1-hexadec-9-enoyl-sn-glycerol 3-phosphate + Acyl carrier protein  (cytosol)
   Genes: acpP and plsB

295. 1-hexadec-7-enoyl-sn-glycerol 3-phosphate O-acyltransferase (n-C16:1), EC 2.3.1.51
   1-hexadec-9-enoyl-sn-glycerol 3-phosphate + Cis-hexadec-9-enoyl-[acyl-carrier protein] (n-C16:1) -> Acyl carrier protein + 1,2-dihexadec-9-enoyl-sn-glycerol 3-phosphate  (cytosol)
   Genes: plsC

296. CDP-diacylglycerol synthetase (n-C16:1), EC 2.7.7.41
   CTP + H+ + 1,2-dihexadec-9-enoyl-sn-glycerol 3-phosphate -> CDP-1,2-dihexadec-9-enoylglycerol + Diphosphate  (cytosol)
   Genes: cdsA

297. CDP-Diacylglycerol pyrophostatase (n-C16:1), EC 3.6.1.26
   CDP-1,2-dihexadec-9-enoylglycerol + H2O -> CMP + 2 H+ + 1,2-dihexadec-9-enoyl-sn-glycerol 3-phosphate  (cytosol)
   Genes: cdh

298. Phosphatidate phosphatase (n-C16:1)
   H2O + 1,2-dihexadec-9-enoyl-sn-glycerol 3-phosphate -> 1,2-Diacyl-sn-glycerol (dihexadec-9-enoyl, n-C16:1) + Phosphate  (cytosol)
   Genes: pgpB

299. Diacylglycerol kinase (n-C16:1)
   1,2-Diacyl-sn-glycerol (dihexadec-9-enoyl, n-C16:1) + ATP -> ADP + H+ + 1,2-dihexadec-9-enoyl-sn-glycerol 3-phosphate  (cytosol)
   Genes: dgkA

300. Phosphatidylserine syntase (n-C16:1), EC 2.7.8.8
   CDP-1,2-dihexadec-9-enoylglycerol + L-Serine -> CMP + H+ + Phosphatidylserine (dihexadec-9-enoyl, n-C16:1)  (cytosol)
   Genes: pssA

301. Phosphatidylserine decarboxylase (n-C16:1), EC 4.1.1.65
   H+ + Phosphatidylserine (dihexadec-9-enoyl, n-C16:1) -> CO2 + Phosphatidylethanolamine (dihexadec-9enoyl, n-C16:1)  (cytosol)
   Genes: psd

302. Cyclopropane fatty acid synthase (Phosphatidylethanolamine, n-C16:0), EC 2.1.1.79
   2 S-Adenosyl-L-methionine + Phosphatidylethanolamine (dihexadec-9enoyl, n-C16:1) -> 2 S-Adenosyl-L-homocysteine + Cyclopropane phosphatidylethanolamine (dihexadec-9,10-cyclo-anoyl, n-C16:0 cyclo) + 2 H+  (cytosol)
   Genes: cfa

303. Phosphatidylglycerol synthase (n-C16:1), EC 2.7.8.5
   CDP-1,2-dihexadec-9-enoylglycerol + Glycerol 3-phosphate -> CMP + H+ + Phosphatidylglycerophosphate (dihexadec-9-enoyl, n-C16:1)  (cytosol)
   Genes: pgsA